ArgR-L-arginine DNA-binding transcriptional dual regulator (Arginine repressor, argR, UniProt P0A6D0)

Organism: Escherichia coli K-12

Function:
Negatively controls the expression of the four operons of arginine biosynthesis in addition to the carAB operon. Predominantly interacts with A/T residues in ARG boxes. It also binds to a specific site in cer locus. Thus it is essential for cer-mediated site-specific recombination in ColE1. It is necessary for monomerization of the plasmid ColE1.

Reactions it takes part in:
L-Arginine + ArgR-L-arginine DNA-binding transcriptional dual regulator => Arginine repressor